nucleosome assembly protein 1-like 2
KEGG ortholog K11280
Symbol: NAP1L2, BPX

## Functional classification
KEGG Orthology (KO) > Brite Hierarchies > Protein families: genetic information processing > Chromosome and associated proteins
Chromosome and associated proteins > Eukaryotic type > Nucleosome assembly factors > Histone chaperones > NAPs (Nucleosome assembly proteins)

## Genes in model organisms
Homo sapiens (human): NAP1L2
Mus musculus (house mouse): Nap1l2
Rattus norvegicus (rat): Nap1l2

## References
Attia M et al. Nap1l2 promotes histone acetylation activity during neuronal differentiation. Mol Cell Biol 27:6093-102 (2007) PMID:17591696
